Pathway figure: Simplified illustration of the canonical Wnt signaling pathway
Paper: The role of the Wnt signaling pathway in incretin hormone production and function. Yu-ting A. Chiang, et al. Front Physiol. 2012;3:273. PMC3429047, F5
Candidate Homo sapiens genes, from OCR of the figure and alias matching: APC, CAT, LRP6, LRP5

Caption: A simplified illustration of the canonical Wnt signaling pathway. (A) In the absence of Wnt ligand stimulation, β-cat is located within the “destruction complex”, phosphorylated by GSK-3 and CK-1α at Ser33 and adjacent serine positions, which leads to proteasome-mediated degradation process. (B) Following Wnt ligand stimulation, the destruction complex disassembles, resulting in free β-cat accumulation. It then enters the nucleus and forms the bipartite transcription factor β-cat/TCF, which leads to the stimulation of Wnt target gene expression. Lithium is an inhibitor of GSK-3, while cAMP signaling and insulin are able to stimulate β-cat Ser675 phosphorylation. Thus, in certain cell lineages, β-cat/TCF can also mediate the effect of lithium, cAMP, and insulin on Wnt target gene expression.
